Pathway figure: The Yeast Sphingolipid Metabolic Pathway
Paper: The Yeast Sphingolipid Signaling Landscape. David J. Montefusco, et al. Chem Phys Lipids. ;177:26-40. PMC4211598, F1
Text mining of the figure suggests these Homo sapiens genes: SPTLC2, SMPD2, CERS1, PPFIA1, SPTLC1, CSH1

Caption: The Yeast Sphingolipid Metabolic Pathway. This pathway schematic includes incorporation of myristate and stearate to make C16 and C20 sphingoid bases.
